HSD3B2 (Homo sapiens): relations recorded in HumanCyc
The pairs below are inferred automatically from reactions and complexes. Any citations are for those, not for the pair itself.

HSD3B2 catalyses a step that follows the step catalysed by ARSD [PMID 2770297]; ARSF [PMID 2770297]; ARSG [PMID 2770297]; ARSJ [PMID 2770297]; ARSK [PMID 2770297]; ARSL [PMID 2770297]; STS [PMID 1606923, 2668275, 2770297, 6957717, 10049998, 10487690 and 5 more].
HSD3B2 catalyses a step that precedes the step catalysed by AKR1C1; CYP17A1 [PMID 1714904, 1944309, 2243100, 2770297, 2843762, 7578007 and 14 more]; CYP19A1 [PMID 2171939, 2243100, 2770297, 4370479, 8076586, 8265607 and 4 more]; CYP21A2 [PMID 1496017, 1864962, 1944309, 2243100, 2770297, 3038528 and 11 more]; CYP2A6 [PMID 2770297]; HSD17B1; SRD5A1 [PMID 1363812, 1741954, 1944309, 2339109, 2770297, 12205101 and 2 more]; SRD5A2 [PMID 1363812, 1741954, 1944309, 2770297, 12205101, 12832414 and 1 more].
HSD3B2 controls consumption of 17alpha-hydroxypregn-5-ene-3,20-dione [PMID 2243100]; 17alpha-hydroxypregnenolone [PMID 1944309, 2243100, 2770297, 12205101, 12832414]; 3-oxo-Delta(5)-steroid [PMID 1363812, 1741954, 1944309, 12205101]; 3beta-hydroxy-Delta(5)-steroid.
HSD3B2 controls production of 17alpha-hydroxypregn-5-ene-3,20-dione [PMID 1944309, 2243100, 2770297, 12832414]; 17alpha-hydroxyprogesterone [PMID 2243100, 12205101]; 3-oxo-Delta(4) steroid [PMID 1363812, 1741954, 1944309, 12205101]; 3-oxo-Delta(5)-steroid.